MNXR151741: Carnitine fatty-acyl transferase

Reaction: (R)-carnitine + Rtotalcoa c = CoA + Rtotal3crn c
Not balanced or not checked.
Compounds:
- (R)-carnitine (MNXM1105737; chebi:16347), C7H15NO3, charge 0, SMILES C[N+](C)(C)C[C@H](O)CC(=O)[O-]
- Rtotalcoa c (MNXM4801; biggM:Rtotalcoa), C22H31N7O17P3S*, charge -4, SMILES [*]C(=O)SCCNC(=O)CCNC(=O)[C@H](O)C(C)(C)COP(=O)([O-])OP(=O)([O-])OC[C@H]1O[C@@H](N2C=NC3=C2N=CN=C3N)[C@H](O)[C@@H]1OP(=O)([O-])[O-]
- CoA (MNXM727276; chebi:57287), C21H32N7O16P3S, charge -4, SMILES CC(C)(COP(=O)([O-])OP(=O)([O-])OC[C@H]1O[C@@H](N2C=NC3=C2N=CN=C3N)[C@H](O)[C@@H]1OP(=O)([O-])[O-])[C@@H](O)C(=O)NCCC(=O)NCCS
- Rtotal3crn c (MNXM727533; biggM:Rtotal3crn), C8H14NO4*, charge 0, SMILES [*]C(=O)O[C@H](CC(=O)[O-])C[N+](C)(C)C

The same reaction in each source database:
- BiGG RTOTAL3CRNCPT1 (Carnitine fatty-acyl transferase): Coenzyme A + Rtotal3crn c = L-Carnitine + Rtotal3coa c
- BiGG RTOTAL3CRNCPT2 (R group transport into the mitochondria): L-Carnitine + Rtotal3coa c = Coenzyme A + Rtotal3crn c
